LFM A13
organism not stated, Comparative Toxicogenomics Database, MeSH C118451

Interactions in context:
- LFM A13 inhibits the reaction [PIK3CA protein mutant form results in increased phosphorylation of STAT3 protein] (PMID 21788516)
